References for The Fungal Inheritance of Cortical ER protein 2 (ICE2) Family (TC 8.A.169)

Alli-Balogun, G.O. and T.P. Levine. (2021). Fungal Ice2p is in the same superfamily as SERINCs, restriction factors for HIV and other viruses. Proteins. [Epub: Ahead of Print]
Ghaemmaghami, S., W.K. Huh, K. Bower, R.W. Howson, A. Belle, N. Dephoure, E.K. O''Shea, and J.S. Weissman. (2003). Global analysis of protein expression in yeast. Nature 425: 737-741.
Mino, A., K. Tanaka, T. Kamei, M. Umikawa, T. Fujiwara, and Y. Takai. (1998). Shs1p: a novel member of septin that interacts with spa2p, involved in polarized growth in saccharomyces cerevisiae. Biochem. Biophys. Res. Commun. 251: 732-736.